Ortholog: deoxyguanosine kinase
KEGG ortholog K25641
Symbol: dgk2
EC: 2.7.1.113

Reactions catalysed:
* ATP + Deoxyguanosine <=> ADP + dGMP (R01967)

Pathways:
* Purine metabolism (map00230)
* Metabolic pathways (map01100)
* Nucleotide metabolism (map01232)

Functional classification:
* Enzymes > 2. Transferases > 2.7  Transferring phosphorus-containing groups > 2.7.1  Phosphotransferases with an alcohol group as acceptor > 2.7.1.113  deoxyguanosine kinase

Cross-references:
* COG: COG1428
* GO: 0004138

References:
* Ma GT et al. Cloning and expression of the heterodimeric deoxyguanosine kinase/deoxyadenosine kinase of Lactobacillus acidophilus R-26. J Biol Chem 270:6595-601 (1995) PMID:7896798
